EC 3.4, Acting on peptide bonds (peptide hydrolases) (SABIO-RK enzyme)
Class: Hydrolases > Acting on peptide bonds (peptide hydrolases)

Reactions measured:
- Protein + N6,N6,N6-Trimethyl-L-lysine <-> H2O + Protein N6,N6,N6-trimethyl-L-lysine
- Peptide + N6-D-Biotinyl-L-lysine <-> Holo-[carboxylase]
- H2O + Benzyloxycarbonyl-Leu-Arg-7-amino-4-methylcoumarin <-> Benzyloxycarbonyl-Leu-Arg + 7-Amino-4-methylcoumarin
- H2O + AVQSKPPSKRDPPKMQTD <-> TD + AVQSKPPSKRDPPKMQ
- H2O + AVQSKPPSKRDPPKKQTD <-> TD + AVQSKPPSKRDPPKKQ
- H2O + AVQSKPPSKRDPPKMHTD <-> TD + AVQSKPPSKRDPPKMH
- H2O + AVQSKPPSKRDPPKKHKD <-> KD + AVQSKPPSKRDPPKKH
- H2O + AVQSKPPSKRDPPKKHTD <-> TD + AVQSKPPSKRDPPKKH
- H2O + MET-enkephalin <-> Phe-Met + Tyr-Gly-Gly
- H2O + n+m Peptide <-> n Peptide + m Peptide
- H2O + gamma-Glutamyl-isopropylamide <-> L-Glutamate + 2-Aminopropane
- H2O + N-(gamma-L-Glutamyl)-L-alaninol <-> L-Glutamate + L-Alaninol
- H2O + Benzyloxycarbonyl-phenylalanine-arginine 4-methylcoumarin-7-ylamide <-> Benzyloxycarbonyl-Phe-Arg + 7-Amino-4-methylcoumarin
- H2O + NAcGlc-NAcMur-L-Ala-D-Glu-DAP-D-Ala-D-Ala <-> D-Alanine + NAcGlc-NAcMur-L-Ala-D-Glu-DAP-D-Ala
- H2O + (NAcGlc-NAcMur-L-Ala-D-Glu-DAP-D-Ala-D-Ala)(NAcGlc-NAcMur-L-Ala-D-Glu-DAP-D-Ala) <-> NAcGlc-NAcMur-L-Ala-D-Glu-DAP-D-Ala + NAcGlc-NAcMur-L-Ala-D-Glu-DAP-D-Ala-D-Ala
- H2O + (NAcGlc-NAcMur-L-Ala-D-Glu-DAP-D-Ala)2 <-> 2 NAcGlc-NAcMur-L-Ala-D-Glu-DAP-D-Ala
- H2O + (NAcGlc-1,6-anhydroNAcMur-L-Ala-D-Glu-DAP-D-Ala-D-Ala)(NAcGlc-1,6-anhydroNAcMur-L-Ala-D-Glu-DAP-D-Ala) <-> NAcGlc-1,6-anhydroNAcMur-L-Ala-D-Glu-DAP-D-Ala-D-Ala + NAcGlc-1,6-anhydroNAcMur-L-Ala-D-Glu-DAP-D-Ala
- H2O + (NAcGlc-1,6-anhydroNAcMur-L-Ala-D-Glu-DAP-D-Ala)2 <-> 2 NAcGlc-1,6-anhydroNAcMur-L-Ala-D-Glu-DAP-D-Ala
- H2O + Nalpha,Nepsilon-Diacetyl-L-Lys-D-Ala-D-Ala <-> D-Alanine + Nalpha,Nepsilon-Diacetyl-L-Lys-D-Ala
- H2O + Nitrocefin <-> Substituted beta-amino acid